Ortholog: aryl hydrocarbon receptor nuclear translocator
KEGG ortholog K09097
Symbol: ARNT

Pathways:
- HIF-1 signaling pathway (map04066)
- Efferocytosis (map04148)
- Cushing syndrome (map04934)
- Pathways in cancer (map05200)
- Chemical carcinogenesis - receptor activation (map05207)
- Chemical carcinogenesis - reactive oxygen species (map05208)
- Renal cell carcinoma (map05211)

Functional classification:
- KEGG Orthology (KO) > Brite Hierarchies > Protein families: genetic information processing > Transcription factors
- Transcription factors > Eukaryotic type > Basic helix-loop-helix (bHLH) > Factors with PAS domain

Genes in model organisms:
- Homo sapiens (human): ARNT
- Mus musculus (house mouse): Arnt
- Drosophila melanogaster (fruit fly): tgo
- Caenorhabditis elegans (nematode): aha-1
- Rattus norvegicus (rat): Arnt
- Danio rerio (zebrafish): arnt

Cross-references:
- GO: 0017162

References:
- Kallio PJ et al. Activation of hypoxia-inducible factor 1alpha: posttranscriptional regulation and conformational change by recruitment of the Arnt transcription factor. Proc Natl Acad Sci U S A 94:5667-72 (1997) PMID:9159130
- Hoffman EC et al. Cloning of a factor required for activity of the Ah (dioxin) receptor. Science 252:954-8 (1991) PMID:1852076
